RPS20P14 (Homo sapiens): relations recorded in Comparative Toxicogenomics Database
This database curates links between chemicals and genes. Its gene-to-gene pairs are inferred by rule, often only because both genes are linked to the same chemical, so the cited papers may not show a direct effect.

RPS20P14 has its expression controlled by NAT10 [PMID 35877022].